3,4,5,3',4',5'-hexachlorobiphenyl
Delphinapterus leucas, Comparative Toxicogenomics Database, MeSH C027309

3,4,5,3',4',5'-hexachlorobiphenyl binds to protein:
- AHR (PMID 20728228)
